Organism: Homo sapiens
Source: PhosphoSitePlus regulatory sites

Modified sites with a known effect (7):
- Y205 phosphorylation: PLEGDLCyADLTLQL | domain SIT | function: activity, induced; molecular association, regulation; enzymatic activity, induced | protein binding: SHP-1 (induced) | note: activation of PLC gamma which leads to the activation of PKC; mutation of site to Phe decreased the inhibitory activity of IREM-1 | PMID 15549731; 17202342; 32152116
- S216 phosphorylation: TLQLAGTsPQKATTK | domain SIT | process: signaling pathway regulation | PMID 32152116
- T221 phosphorylation: GTSPQKAtTKLSSAQ | domain SIT | process: signaling pathway regulation | PMID 32152116
- Y236 phosphorylation: VDQVEVEyVTMASLP | domain SIT | function: activity, induced; molecular association, regulation; enzymatic activity, induced | protein binding: PIK3R1 (induced) | note: activation of PLC gamma which leads to the activation of PKC; involved in rat basophilic leukemia cell degranulation | PMID 17202342; 32152116
- Y249 phosphorylation: LPKEDISyASLTLGA | domain SIT | function: activity, induced; molecular association, regulation | protein binding: SHP-1 (induced) | note: mutation of site to Phe decreased the inhibitory activity of IREM-1 | PMID 17202342
- Y263 phosphorylation: AEDQEPTyCNMGHLS | function: activity, induced; molecular association, regulation | protein binding: PIK3R1 (induced) | note: involved in rat basophilic leukemia cell degranulation | PMID 17202342
- Y284 phosphorylation: GPEEPTEySTISRP_ | function: activity, induced; molecular association, regulation | protein binding: SHP-1 (induced) | note: mutation of site to Phe decreased the inhibitory activity of IREM-1 | PMID 17202342

Protein: CD300LF (CD300 molecule like family member f)
Protein type: Immunoglobulin superfamily; Membrane protein, integral; Receptor, misc.
UniProt: Q8TDQ1
